Target: SPANXA2
Organism: Homo sapiens
Identifier: Q9NS26
Protein name: Sperm protein associated with the nucleus on the X chromosome A

Regulation collected from pathway and interaction resources:
1. E2F4 (Transcription factor E2F4) regulates transcription of SPANXA2 [HTRIdb; PMID 17531812]

Intercellular roles and location: intracellular